Herrgård2008_MetabolicNetwork_Yeast (BioModels MODEL0072364382): Valine, Leucine, and Isoleucine Metabolism
Organism: Saccharomyces cerevisiae
20 reactions.

1. 2-aceto-2-hydroxybutanoate synthase, mitochondrial (92), EC 2.2.1.6
   2-Oxobutanoate + H+ + Pyruvate <-> (S)-2-Aceto-2-hydroxybutanoate + CO2  (mitochondrion)
   Evidence: PMID 8972574

2. ketol-acid reductoisomerase (2-Aceto-2-hydroxybutanoate), mitochondrial (811), EC 1.1.1.86
   (S)-2-Aceto-2-hydroxybutanoate + H+ + NADPH <-> (R)-2,3-Dihydroxy-3-methylpentanoate + NADP+  (mitochondrion)
   Evidence: PMID 3027658

3. dihydroxy-acid dehydratase (2,3-dihydroxy-3-methylpentanoate), mitochondrial (398), EC 4.2.1.9
   (R)-2,3-Dihydroxy-3-methylpentanoate <-> (S)-3-Methyl-2-oxopentanoate + H2O  (mitochondrion)
   Evidence: PMID 14576278

4. isoleucine transaminase, mitochondrial (786), EC 2.6.1.42
   2-Oxoglutarate + L-Isoleucine <-> (S)-3-Methyl-2-oxopentanoate + L-Glutamate  (mitochondrion)
   Evidence: PMID 8798704

5. leucine transaminase, mitochondrial (823), EC 2.6.1.42
   2-Oxoglutarate + L-Leucine <-> 4-Methyl-2-oxopentanoate + L-Glutamate  (mitochondrion)
   Evidence: PMID 8798704

6. 2-oxo-4-methyl-3-carboxypentanoate decarboxylation (983), EC 2.6.1.42
   3-Carboxy-4-methyl-2-oxopentanoate + H+ <-> 4-Methyl-2-oxopentanoate + CO2  (mitochondrion)

7. valine transaminase, mitochondiral (1300), EC 2.6.1.42
   2-Oxoglutarate + L-Valine <-> 3-Methyl-2-oxobutanoate + L-Glutamate  (mitochondrion)
   Evidence: PMID 9748245

8. dihydroxy-acid dehydratase (2,3-dihydroxy-3-methylbutanoate), mitochondrial (397), EC 4.2.1.9
   (R)-2,3-Dihydroxy-3-methylbutanoate <-> 3-Methyl-2-oxobutanoate + H2O  (mitochondrion)
   Evidence: PMID 14576278

9. 2-isopropylmalate synthase, mitochondrial (808), EC 2.3.3.13
   3-Methyl-2-oxobutanoate + Acetyl-CoA + H2O <-> 3-Carboxy-3-hydroxy-4-methylpentanoate + CoA + H+  (mitochondrion)
   Evidence: PMID 6090272

10. acetolactate synthase, mitochondrial (96), EC 2.2.1.6
   H+ + 2 Pyruvate <-> (S)-2-Acetolactate + CO2  (mitochondrion)
   Evidence: PMID 8972574

11. acetohydroxy acid isomeroreductase, mitochondrial (810), EC 1.1.1.86
   (S)-2-Acetolactate + H+ + NADPH <-> (R)-2,3-Dihydroxy-3-methylbutanoate + NADP+  (mitochondrion)
   Evidence: PMID 8972574

12. isoleucine transaminase (785), EC 2.6.1.42
   2-Oxoglutarate + L-Isoleucine <-> (S)-3-Methyl-2-oxopentanoate + L-Glutamate  (cytoplasm)
   Evidence: PMID 8798704

13. leucine transaminase (822), EC 2.6.1.42
   2-Oxoglutarate + L-Leucine <-> 4-Methyl-2-oxopentanoate + L-Glutamate  (cytoplasm)
   Evidence: PMID 9748245

14. valine transaminase (1299), EC 2.6.1.42
   2-Oxoglutarate + L-Valine <-> 3-Methyl-2-oxobutanoate + L-Glutamate  (cytoplasm)
   Evidence: PMID 9748245

15. 2-isopropylmalate synthase (807), EC 2.3.3.13
   3-Methyl-2-oxobutanoate + Acetyl-CoA + H2O <-> 3-Carboxy-3-hydroxy-4-methylpentanoate + CoA + H+  (cytoplasm)
   Evidence: PMID 6090272

16. 2-isopropylmalate hydratase (806), EC 4.2.1.33
   2-Isopropylmaleate + H2O <-> 3-Carboxy-3-hydroxy-4-methylpentanoate  (cytoplasm)
   Evidence: PMID 3071717

17. 2-isopropylmalate synthase (1573), EC 2.3.3.13
   3-Methyl-2-oxobutanoate + Acetyl-CoA + H2O <-> 3-Carboxy-3-hydroxy-4-methylpentanoate + CoA + H+  (cytoplasm)
   Evidence: PMID 6090272

18. 2-Oxo-4-methyl-3-carboxypentanoate decarboxylation (982), EC 2.6.1.42
   3-Carboxy-4-methyl-2-oxopentanoate + H+ <-> 4-Methyl-2-oxopentanoate + CO2  (cytoplasm)

19. 3-isopropylmalate dehydrogenase (804), EC 1.1.1.85
   3-Carboxy-2-hydroxy-4-methylpentanoate + NAD+ <-> 3-Carboxy-4-methyl-2-oxopentanoate + H+ + NADH  (cytoplasm)
   Evidence: PMID 6297759

20. 3-isopropylmalate dehydratase (805), EC 4.2.1.33
   3-Carboxy-2-hydroxy-4-methylpentanoate <-> 2-Isopropylmaleate + H2O  (cytoplasm)
   Evidence: PMID 3071717